TLR4 intracellular signaling pathways
Natural Products with Toll-Like Receptor 4 Antagonist Activity. Monica Molteni, et al. Int J Inflam. 2018;2018:2859135. PMC5852877, F1

TLR4 intracellular signaling pathways. TLR4 signaling is induced by interaction with the specific ligand (e.g., LPS). In detail, LPS binding to MD-2 promotes dimerization of TLR4/MD-2 with the recruitment of intracellular adaptor proteins, MyD88 and TIRAP (MyD88-dependent pathway) or TRIF and TRAM (MyD88-independent pathway). In MyD88-dependent pathway, there is the recruitment and activation of IRAKs and TRAF6, inducing TAK1 activation. TAK1 coupling to the IKK complex and NEMO leads to IkB phosphorylation and nuclear translocation of NF-κB. TAK1-dependent activation of MKKs promotes AP-1 transcription factor induction. In MyD88-independent pathway TRIF and TRAM adaptor proteins are involved in the activation of TRAF3 and, downstream, in the induction of TBK1 and IKKε, needed for the activation of the transcription factor IRF3.

Possible Homo sapiens genes, matched automatically to the figure's text: MYD88, TIRAP, IRAK4, IRAK2, TRAF3, TRAF6, TBK1, TAB3, TAB2, MKKS, IRF3
